Organism: Rattus norvegicus
Source: CORUM 5.0

Subunits:
1. Gria2
2. Pick1

Complex: Pick1-Glur2 complex